Map: NOTCH signaling
KEGG network variation map nt06511, Homo sapiens
Category: Pathway view; Signal transduction

Members
Notch signaling pathway (N00086): (DLL,JAG) -> NOTCH -> (NICD+RBPJ) => (HES1,HEY1)
HPV E6 to Notch signaling pathway (N00380): E6 -> JAG1 -> NOTCH -> (NICD+RBPJ+MAML) => (HES1,HEY1)
HPV E6 to Notch signaling pathway (N00381): E6 -| MFNG -| NOTCH -> (NICD+RBPJ+MAML) => (HES1,HEY1)
HPV E6 to Notch signaling pathway (N00382): E6 -> (NFX1+PSEN1) -> NOTCH -> (NICD+RBPJ+MAML) => (HES1,HEY1)
Notch proteolytic activation (N01478): NOTCH -- ADAM17 >> (PSEN+PSENEN+NCSTN+APH1) -> NICD
Notch ligand ubiquitylation (N01479): (MIB,NEUR) -> (DLL,JAG)
Notch-HES7 signaling (N01480): (NICD+RBPJ) => HES7 -| LFNG
Notch-MESP2 signaling (N01481): (NICD+RBPJ+TBX6) => MESP2 => (RIPPLY2,LFNG,EPHA4)

Cross-references
PATH: hsa04330
